Glycerol degradation via glycerol kinase pathway in Thermus thermophilus

Class: Polyol metabolism

Sub-pathway: sn-glycerol 3-phosphate from glycerol
Step 1 of 1: Glycerol kinase, gene glpK, UniProt O66131, EC 2.7.1.30
  glycerol + ATP = sn-glycerol 3-phosphate + ADP + H(+) [RHEA:21644]
  Regulation: Inhibited by fructose 1,6-bisphosphate and p-chloromercuribenzoate (PCMB).
  Function: Key enzyme in the regulation of glycerol uptake and metabolism. Catalyzes the phosphorylation of glycerol to yield sn-glycerol 3-phosphate.
  Evidence for the pathway: by sequence model
